RHOXF2: pathway-derived functional interactions
Reactome functional interaction network. Organism: Homo sapiens.

- RHOXF2 is acted on by [expression control] CEBPB, CTCF, E2F6, EP300, FOXA1, FOXA2, HEY1, HNF4A, HNF4G, RAD21, RXRA, SP1, TCF7L2, USF1.